ANKRD6
Organism: Homo sapiens
Identifier: Q9Y2G4
Protein name: Ankyrin repeat domain-containing protein 6

Regulation collected from pathway and interaction resources:
CSNK1E (Casein kinase I isoform epsilon) acts on ANKRD6 [Cui2007, HPRD, PhosphoPoint, SPIKE, Wang; PMID 12183362]
Binding partners, no direction known: AXIN1 [Cui2007, Wang]; AXIN2 [HPRD, Lit-BM-17; PMID 12183362]; CHKA [Cui2007, Wang]

Intercellular roles and location: intracellular
SignaLink pathways: WNT